SynGO synapse annotation of Rab7a
Organism: Rattus norvegicus
Type: Gene Ontology causal activity model
Rationale: Analyses of highly purified synaptic vesicles by mass spectrometry and immunobloting with Rab7-specific antbodies indicate the presence of Rab7 on these vesicles. Nevertheless, microscopic analyses of Rab7 and synaptophysin co-staining in hippocampal neurons indicate only partial colocalisation of Rab7-positive puncta with synaptic vesicles in these cells.. Experimental description: Legend to Figure 2 "Enrichment profiles of Rab GTPases on purified SVs isolated from rat brain homogenates, determined by quantitative immunoblotting" 27/3/2017 Pim: - Personal communication with the authors (John Chua of, at that time, the Jahn Lab) informed us that the species of the pEGFP-Rab7 construct was Canis Lupus (wolf). - Based on the data presented in Fig.1 on SV localizaton annotation is made against the rat species.

Annotated activities:
1. activity of Rab7a [cell fractionation, cell-based assay, immunodetection assay, mass spectrometry, over expression analysis, qualitative western immunoblotting, wide-field fluorescence microscopy: PMID 20926670]
   occurs in: synaptic vesicle membrane (part of cerebral hemisphere) [PMID 20926670]
2. activity of Rab7a [cell fractionation, cell-based assay, immunodetection assay, mass spectrometry, over expression analysis, qualitative western immunoblotting, wide-field fluorescence microscopy: PMID 20926670]
   occurs in: synaptic vesicle membrane (part of hippocampal formation) [PMID 20926670]

Gene products: Rab7a